Toll-like receptor signaling pathway
THERAPEUTIC TARGETING OF INNATE IMMUNITY IN THE FAILING HEART. Veli K. Topkara, et al. J Mol Cell Cardiol. ;51(4):594-599. PMC3053440, F1

The Toll-like receptor signaling pathway. (Key: AP1, activator protein 1; HSP-60, heat shock protein 60; IκB, inhibitor of nuclear factor κB; IKKα, inhibitor of nuclear factor κ-B kinase α; IKKß, inhibitor of nuclear factor κB kinase-ß; IKKε, inhibitor of nuclear factor κ-B kinase ε; IKKγ, inhibitor of nuclear factor κ-B kinase γ; IRAK1, interleukin 1 receptor-associated kinase 1; IRAK4, interleukin 1 receptor-associated kinase 4; IRF3, interferon regulatory factor 3; IRF5, interferon regulatory factor 5; JNK, c-jun N-terminal kinase; LPS, lipopolysaccharide; MyD88, myeloid differentiation primary response protein; NF-κB, nuclear factor κB; RIP1, receptor-interacting protein 1; TAB1, TAK1 - binding protein 1; TAB2-TAB3, TAK1 -binding proteins 2 and 3; TAK1 (M3K7), transforming growth factor-ß-activated kinase 1; TBK1, serine-threonine-protein kinase; TIRAP, TIR domain-containing adaptor protein; TLR4, Toll-like receptor 4; TRAF6, tumor necrosis factor receptor-associated factor 6; TRAM, TRIF-related adaptor molecule; TRIF, TIR-domain-containing adaptor inducing interferon ß; Ub, ubiquitin; UB2V1, ubiquitin-conjugating enzyme E2 variant 1; UBE2N, ubiquitin-conjugating enzyme E2N (Reproduced with permission from Frantz, S., Ertl, G., & Bauersachs, J. Mechanisms of disease: Toll-like receptors in cardiovascular disease. Nat.Clin.Pract.Cardiovasc.Med. 4, 444-454, 2007).

Text mining of the figure suggests these Homo sapiens genes: TLR4, MYD88, TIRAP, TRAF6, IRAK4, UBE2N, TAB1, TAB2, TAB3, IRF3, IRF5
Text mining of the figure suggests these Mus musculus genes: Myd88, Tirap, Traf6, Irak4, Ube2n, Tab1, Tab2, Tab3, Irf3, Irf5
